Subunit: DOCK1
Organism: Homo sapiens

Complexes listed under this subunit:
- DOCK1 x2 [PDB; PDB:3l4c]
- DOCK1, ELMO2 [KEGG-MEDICUS]
- DOCK1, ELMO3 [KEGG-MEDICUS, hu.MAP2]